CD247: pathway-derived functional interactions
Reactome functional interaction network. Organism: Homo sapiens.

CD247 acts on [activation, catalysis, inhibition] PTPN11.
CD247 acts on [activation, catalysis, same complex, same reaction, shared input] VAV1.
CD247 acts on [activation, catalysis, same reaction] GRAP2, LAT, LCP2.
CD247 acts on [activation, catalysis] PRKCQ.
CD247 acts on [activation, same complex, shared input] CBL.
CD247 acts on [activation, same reaction] ITK.
CD247 acts on [activation] CDK4, DBNL, FYB1, IL2, IL2RA, IL2RB, IL2RG, JUN, MAP4K1, PRKAR1A, PRKAR2A, PRKAR2B, SHC1.
CD247 acts on [catalysis, same complex, shared input] VAV2, VAV3.
CD247 acts on [catalysis] RAC1.
CD247 acts on and is acted on by [activation, catalysis] CSK, PAG1, PTPN6.
CD247 acts on and is acted on by [activation, same reaction] CD28, CD80, CD86.
CD247 acts on and is acted on by [catalysis, same complex, shared input] CD3D, CD3E, CD3G, CD4, FCGR1A, FCGR3A, HLA-DPA1, HLA-DPB1, HLA-DQA1, HLA-DQA2, HLA-DQB1, HLA-DQB2, HLA-DRA, HLA-DRB1, HLA-DRB3, HLA-DRB4, HLA-DRB5, IGHG1, IGHG2, IGHG3, IGHG4, IGHV, IGHV1-2, IGHV1-46, IGHV1-69, IGHV2-5, IGHV2-70, IGHV3-11, IGHV3-13, IGHV3-23, IGHV3-30, IGHV3-33, IGHV3-48, IGHV3-53, IGHV3-7, IGHV3-9, IGHV4-34, IGHV4-39, IGHV4-59, IGHV7-81, IGKC, IGKV1-12, IGKV1-16, IGKV1-17, IGKV1-33, IGKV1-39, IGKV1-5, IGKV1D-12, IGKV1D-16, IGKV2-29, IGKV2-30, IGKV2D-28, IGKV2D-30, IGKV2D-40, IGKV3-11, IGKV3-15, IGKV3-20, IGKV3D-20, IGKV4-1, IGKV5-2, IGLC1, IGLC2, IGLC3, IGLC6, IGLC7, IGLV, IGLV1-40, IGLV1-44, IGLV1-47, IGLV1-51, IGLV2-11, IGLV2-14, IGLV2-23, IGLV2-8, IGLV3-1, IGLV3-19, IGLV3-21, IGLV3-25, IGLV3-27, IGLV6-57, IGLV7-43, LCK, PLCG1, PLCG2, SYK, TRAC, TRAV19, TRAV29DV5, TRAV8-4, TRBC1, TRBV12-3, TRBV7-9, V1-11, V1-13, V1-16, V1-20, V1-3, V1-5, V1-7, V1-9, V2-11, V2-15, V2-17, V2-19, V2-8, V3-2, V3-3, V3-4, V4-1, V4-2, V4-6, V5-1, V5-4, V5-6, ZAP70.
CD247 acts on and is acted on by [catalysis, shared input] FCGR2A.
CD247 acts on and is inhibited (-) by [activation, inhibition, same complex, same reaction, shared input] JAK2.
CD247 acts on and is inhibited (-) by [activation, inhibition, same reaction] IL12A, IL12B, IL12RB1, IL12RB2, TYK2.
CD247 is acted on by [activation] GNB1, GNG2.
CD247 is acted on by [catalysis, same complex, same reaction, shared input] FYN.
CD247 is acted on by [catalysis] CD274, FGR, HCK, LYN, PDCD1, PDCD1LG2, PTPN22, SRC, YES1.
CD247 is functionally linked, without direction, to [activation, catalysis, inhibition] PTPRC.
CD247 is functionally linked, without direction, to [catalysis, inhibition] PTPRJ.
CD247 is functionally linked, without direction, to [predicted, same complex] CD2.
CD247 is functionally linked, without direction, to [same complex, shared input] B2M, CD1A, CD1B, CD1C, CD1D, CD74, CD8A, CD8B, CRK, DOCK1, ELMO1, ELMO2, HLA-A, HLA-B, HLA-C, HLA-DMA, HLA-DOA, HLA-E, HLA-F, HLA-G, HLA-H, NCR3LG1, PAK2, PIK3CA, PIK3CB, PIK3R1, PIK3R2, SH3BP2, SLA2.
CD247 is functionally linked, without direction, to [same complex] NCR1, NCR3, TRAV3, TRB.
CD247 is functionally linked, without direction, to [same reaction] MAPK8, STAT4, TBX21.
CD247 is functionally linked, without direction, to [shared input] ACTR2, ACTR3, ARPC1A, ARPC1B, ARPC2, ARPC3, ARPC4, ARPC5, MYH2, MYO1C.
CD247 is inhibited by (-) [inhibition] CD101, GNAI1, GNAI2, GNAI3, GNAO1, GNAZ, RGS1.